MNXR131401: reaction in the MetaNetX namespace

Reaction: UMP + tryptamine = Tryptamine 5'-uridine phosphoramidate + H2O
Not balanced or not checked.
Compounds:
- UMP (MNXM1104823; chebi:57865), C9H11N2O9P, charge -2, SMILES O=C1C=CN([C@@H]2O[C@H](COP(=O)([O-])[O-])[C@@H](O)[C@H]2O)C(=O)N1
- tryptamine (MNXM806; chebi:57887), C10H13N2, charge 1, SMILES [NH3+]CCC1=CNC2=CC=CC=C12
- Tryptamine 5'-uridine phosphoramidate (MNXM169352; sabiorkM:27801)
- H2O (WATER; mnx:WATER), H2O, charge 0, SMILES [H]O[H]
EC numbers: 3

The same reaction in each source database:
- SABIO-RK 12597: H2O + Tryptamine 5'-uridine phosphoramidate = UMP + Tryptamine
